Enzyme: nepetalactol monooxygenase
EC 1.14.14.161
Class: Oxidoreductases > Acting on paired donors, with incorporation or reduction of molecular oxygen > With reduced flavin or flavoprotein as one donor, and incorporation of one atom of oxygen into the other donor
Systematic name: (+)-cis,trans-nepetalactol,[reduced NADPH---hemoprotein reductase]:oxygen oxidoreductase (hydroxylating)
Also called: CYP76A26 (gene name); iridoid oxidase (misleading)

## Reaction
(+)-cis,trans-nepetalactol + 3 [reduced NADPH---hemoprotein reductase] + 3 O2 = 7-deoxyloganetate + 3 [oxidized NADPH---hemoprotein reductase] + 4 H2O (overall reaction)
(1a) (+)-cis,trans-nepetalactol + [reduced NADPH---hemoprotein reductase] + O2 = 7-deoxyloganetic alcohol + [oxidized NADPH---hemoprotein reductase] + H2O
(1b) 7-deoxyloganetic alcohol + [reduced NADPH---hemoprotein reductase] + O2 = iridotrial + [oxidized NADPH---hemoprotein reductase] + 2 H2O
(1c) iridotrial + [reduced NADPH---hemoprotein reductase] + O2 = 7-deoxyloganetate + [oxidized NADPH---hemoprotein reductase] + H2O

## Reactions in KEGG
cis-trans-Nepetalactol + 3 [Reduced NADPH---hemoprotein reductase] + 3 Oxygen <=> 7-Deoxyloganetate + 3 [Oxidized NADPH---hemoprotein reductase] + 4 H2O (R12230)
cis-trans-Nepetalactol + [Reduced NADPH---hemoprotein reductase] + Oxygen <=> 7-Deoxyloganetic alcohol + [Oxidized NADPH---hemoprotein reductase] + H2O (R12231)
7-Deoxyloganetic alcohol + [Reduced NADPH---hemoprotein reductase] + Oxygen <=> Iridotrial + [Oxidized NADPH---hemoprotein reductase] + 2 H2O (R12253)
Iridotrial + [Reduced NADPH---hemoprotein reductase] + Oxygen <=> 7-Deoxyloganetate + [Oxidized NADPH---hemoprotein reductase] + H2O (R12182)

## Substrates
(+)-cis,trans-nepetalactol; [reduced NADPH---hemoprotein reductase]; O2; 7-deoxyloganetic alcohol; iridotrial

## Products
7-deoxyloganetate; [oxidized NADPH---hemoprotein reductase]; H2O; 7-deoxyloganetic alcohol; iridotrial

## Pathways
Monoterpenoid biosynthesis (map00902)
Metabolic pathways (map01100)
Biosynthesis of secondary metabolites (map01110)

## Comment
The enzyme, characterized from the plant Catharanthus roseus, is a cytochrome P-450 (heme thiolate) protein. It catalyses three successive reactions in the pathway leading to biosynthesis of monoterpenoid indole alkaloids.

## Orthologs
nepetalactol monooxygenase (CYP76A26, K20618)

## History
EC 1.14.14.161 created 2018

## References
Miettinen K et al. The seco-iridoid pathway from Catharanthus roseus. Nat Commun 5:3606 (2014) PMID:24710322
